2,2',3,4,4',5',6-heptabromodiphenyl ether
Rattus norvegicus, Comparative Toxicogenomics Database, MeSH C483839

Interactions in context:
- 2,2',3,4,4',5',6-heptabromodiphenyl ether binds to and results in increased activity of AHR protein (PMID 16601080)
- 2,2',3,4,4',5',6-heptabromodiphenyl ether inhibits the reaction [Tetrachlorodibenzodioxin results in increased activity of CYP1A1 protein] (PMID 16601081)
